ATP5PB (Homo sapiens): relations recorded in Comparative Toxicogenomics Database
Gene-to-gene relations here were derived automatically, often by joining two papers through a shared chemical. They need not mean that one gene acts on the other.

ATP5PB has its state changed by AQP7 [PMID 11972053, 32406909]; AQP9 [PMID 11972053, 19341753, 32406909]; AS3MT [PMID 28537708, 32406909]; CTSL [PMID 23968587, 32406909]; GSTO1 [PMID 16930657, 32406909]; PNP [PMID 12928150, 19248796, 32406909]; SLCO1B1 [PMID 16479312, 32406909].
ATP5PB is affected by 4,4'-sulfonyldiphenol [PMID 34186270]; 5-fluorouracil [PMID 34151400]; Bisphenol B [PMID 34186270]; N-methyl-4-phenylpyridinium [PMID 24806433]; acrolein [PMID 32699268]; aflatoxin B1 [PMID 27153756]; alpha-pinene [PMID 32699268]; arsenite(3-) [PMID 32406909]; beauvericin [PMID 32407736]; benzo[a]pyrene [PMID 33278487]; bisphenol A [PMID 29275510, 34186270, 34947998, 36232920, 37567409, 38021376]; bisphenol F [PMID 34186270]; calcitriol [PMID 15951637, 16847355]; chloropicrin [PMID 26352163, 28476498]; clozapine [PMID 34122009]; cyclosporin A [PMID 20106945]; dicrotophos [PMID 28302478]; disodium selenite [PMID 18175754]; diuron [PMID 35967413]; doxorubicin [PMID 29803840]; enniatin [PMID 32407736]; gold molecular entity [PMID 34973136]; hydrogen peroxide [PMID 20044591]; ivermectin [PMID 32959892]; lipopolysaccharide [PMID 31059760].
ATP5PB is affected by niclosamide [PMID 22576131]; ozone [PMID 32699268]; paracetamol [PMID 21420995, 31059760]; sunitinib [PMID 31533062]; valproic acid [PMID 23179753, 25979313]; volatile organic compound [PMID 32699268]; zidovudine [PMID 16894629].
ATP5PB is in a complex with G3BP1.